Pml (MGI:MGI:104662)
Organism: Mus musculus
Type: Gene Ontology causal activity model

Annotated activities:
- Pml has SMAD binding [PMID 15356634]
- PR:000045516 acts causally upstream of or within positive regulation of MHC class I biosynthetic process [PMID 9845074]
- Pml acts causally upstream of or within positive regulation of apoptotic signaling pathway [PMID 10684855]
- Pml acts causally upstream of or within retinoic acid receptor signaling pathway [PMID 9488655]
- Pml acts causally upstream of or within regulation of DNA-templated transcription [PMID 9845074]
- Pml acts causally upstream of or within intrinsic apoptotic signaling pathway by p53 class mediator [PMID 14992722]
- Pml acts causally upstream of or within response to gamma radiation [PMID 9806545]
- Pml acts causally upstream of or within SMAD protein signal transduction [PMID 15356634]
- Pml acts causally upstream of or within cellular response to interleukin-4 [PMID 9798653]
- Pml acts causally upstream of or within intrinsic apoptotic signaling pathway in response to oxidative stress [PMID 21030605]
- Pml acts causally upstream of or within response to UV [PMID 15626733]
- Pml acts causally upstream of or within protein import into nucleus (primary input heteromeric SMAD protein complex) [PMID 15356634]
- Pml acts causally upstream of or within branching involved in mammary gland duct morphogenesis [PMID 19261859]
- Pml acts causally upstream of or within transforming growth factor beta receptor signaling pathway [PMID 15356634]
- Pml acts causally upstream of or within negative regulation of angiogenesis [PMID 16915281]
- Pml acts causally upstream of or within negative regulation of cell population proliferation [PMID 9488655]
- Pml acts causally upstream of or within maintenance of protein location in nucleus [PMID 17332504]
- Pml acts causally upstream of or within cell fate commitment (occurs in mammary gland epithelium) [PMID 19261859]
- Pml acts causally upstream of or within myeloid cell differentiation [PMID 9488655]
- Pml acts causally upstream of or within extrinsic apoptotic signaling pathway [PMID 9806545]
- Pml acts causally upstream of or within intrinsic apoptotic signaling pathway in response to endoplasmic reticulum stress [PMID 21030605]
- PR:000045516 acts causally upstream of or within positive regulation of transcription by RNA polymerase II (input Tap2) [PMID 9845074]
- Pml acts causally upstream of or within obsolete positive regulation of cysteine-type endopeptidase activity [PMID 9806545]
- Pml acts causally upstream of or within cellular response to leukemia inhibitory factor [PMID 20439489]
- Pml acts causally upstream of or within regulation of MHC class I biosynthetic process [PMID 9845074]
- Pml acts causally upstream of or within response to hypoxia [PMID 16915281]
- Pml acts causally upstream of or within intrinsic apoptotic signaling pathway in response to DNA damage [PMID 9806545]
- Pml acts causally upstream of or within PML body organization [PMID 12529400]
- Pml has protein binding [PMID 15925207]
- Pml has protein binding; input Mtor [PMID 16915281]
- Pml has protein binding; input Zfyve9 [PMID 15356634]
Other statements:
- Pml (located in PML body) [PMID 16461359]
- Pml (located in nuclear matrix) [PMID 15252119]
- Pml (located in nucleus) [PMID 10716735]